butanoyl-CoA + malonyl-[ACP] + H(+) = 3-oxohexanoyl-[ACP] + CO2 + CoA
Rhea reaction RHEA:42248

Left side:
- butanoyl-CoA [butyryl-CoA(4−)]: CHEBI:57371; formula C25H38N7O17P3S, charge -4; SMILES CCCC(=O)SCCNC(=O)CCNC(=O)[C@H](O)C(C)(C)COP(=O)([O-])OP(=O)([O-])OC[C@H]1O[C@@H](n2cnc3c(N)ncnc32)[C@H](O)[C@@H]1OP(=O)([O-])[O-]
- malonyl-[ACP]: GENERIC:9623; reactive part O-(S-malonylpantetheine-4'-phosphoryl)-L-serine residue (CHEBI:78449)
- H(+) [hydron]: CHEBI:15378; formula H, charge 1; SMILES [H+]
Right side:
- 3-oxohexanoyl-[ACP]: GENERIC:9629; reactive part O-(S-3-oxohexanoylpantetheine-4'-phosphoryl)-L-serine residue (CHEBI:78456)
- CO2 [carbon dioxide]: CHEBI:16526; formula CO2, charge 0; SMILES O=C=O
- CoA [coenzyme A(4−)]: CHEBI:57287; formula C21H32N7O16P3S, charge -4; SMILES CC(C)(COP(=O)([O-])OP(=O)([O-])OC[C@H]1O[C@@H](n2cnc3c(N)ncnc32)[C@H](O)[C@@H]1OP(=O)([O-])[O-])[C@@H](O)C(=O)NCCC(=O)NCCS
Reaction SMILES (left to right): CCCC(=O)SCCNC(=O)CCNC(=O)[C@H](O)C(C)(C)COP(=O)([O-])OP(=O)([O-])OC[C@H]1O[C@@H](N2C=NC3=C2N=CN=C3N)[C@H](O)[C@@H]1OP(=O)([O-])[O-].*N[C@@H](COP(=O)([O-])OCC(C)(C)[C@@H](O)C(=O)NCCC(=O)NCCSC(=O)CC(=O)[O-])C(*)=O.[H+]>>*N[C@@H](COP(=O)([O-])OCC(C)(C)[C@@H](O)C(=O)NCCC(=O)NCCSC(=O)CC(=O)CCC)C(*)=O.O=C=O.CC(C)(COP(=O)([O-])OP(=O)([O-])OC[C@H]1O[C@@H](N2C=NC3=C2N=CN=C3N)[C@H](O)[C@@H]1OP(=O)([O-])[O-])[C@@H](O)C(=O)NCCC(=O)NCCS
Status: approved, chemically balanced.
Gene Ontology function: GO:0004315 3-oxoacyl-[acyl-carrier-protein] synthase activity
Cross-references: MetaCyc RXN-9648; KEGG R04952
Specific form of: a fatty acyl-[ACP] + malonyl-[ACP] + H(+) = a 3-oxoacyl-[ACP] + holo-[ACP] + CO2 (RHEA:22836)

Enzymes curated in Swiss-Prot (8 proteins, 7 organisms):
- Bacillus subtilis (strain 168): fabHB, Beta-ketoacyl-[acyl-carrier-protein] synthase III 2 (O07600; physiological direction left-to-right; experimental; PMID:10629181); fabHA, Beta-ketoacyl-[acyl-carrier-protein] synthase III 1 (O34746; physiological direction left-to-right; experimental; PMID:10629181)
- Cutibacterium acnes (Propionibacterium acnes): fabH, Beta-ketoacyl-[acyl-carrier-protein] synthase III (P0DW99; physiological direction left-to-right; experimental; PMID:30587339)
- Streptococcus pneumoniae serotype 4 (strain ATCC BAA-334 / TIGR4): fabH, Beta-ketoacyl-[acyl-carrier-protein] synthase III (P0A3C5; physiological direction left-to-right; experimental; PMID:11375394)
- Streptomyces coelicolor (strain ATCC BAA-471 / A3(2) / M145): fabH2, Beta-ketoacyl-[acyl-carrier-protein] synthase III 2 (Q9ZBV4; experimental; PMID:39913464)
- Streptomyces glaucescens: fabH, Beta-ketoacyl-[acyl-carrier-protein] synthase III (Q54206; physiological direction left-to-right; experimental; PMID:9721286)
- Streptomyces lividans: fabH, Beta-ketoacyl-[acyl-carrier-protein] synthase III (Q9F6D4; physiological direction left-to-right; experimental; PMID:11732905)
- Xanthomonas campestris pv. campestris (strain 8004): fabH, Beta-ketoacyl-[acyl-carrier-protein] synthase III (Q4URQ0; physiological direction left-to-right; experimental; PMID:27595587)

Literature: PMID:10629181
